Aerobic respiration control sensor protein ArcB (arcB, PA5172)

Organism: Pseudomonas aeruginosa PAO1
Location: Cell inner membrane; Multi-pass membrane protein
General function: Signal transduction mechanisms
Specific function: Member of the two-component regulatory system ArcB/ArcA. Sensor-regulator protein for anaerobic repression of the arc modulon. Activates ArcA via a four-step phosphorelay. ArcB can also dephosphorylate ArcA by a reverse phosphorelay involving His- 717 and Asp-576

Reactions
Adenosine triphosphate + protein L-histidine => ADP + protein N-phospho-L-histidine

Metabolites
Adenosine triphosphate; ADP

Gene Ontology
Component: cell part; integral to membrane; intrinsic to membrane; membrane; membrane part
Function: adenyl nucleotide binding; adenyl ribonucleotide binding; ATP binding; binding; catalytic activity; kinase activity; molecular transducer activity; nucleoside binding; protein histidine kinase activity; protein kinase activity; purine nucleoside binding; signal transducer activity; transferase activity; transferase activity, transferring phosphorus-containing groups; two-component response regulator activity; two-component sensor activity
Process: biological regulation; cellular metabolic process; metabolic process; peptidyl-histidine phosphorylation; phosphate metabolic process; phosphorus metabolic process; phosphorylation; protein amino acid phosphorylation; regulation of biological process; regulation of cellular process; regulation of gene expression; regulation of macromolecule metabolic process; regulation of metabolic process; regulation of transcription; regulation of transcription, DNA-dependent; signal transduction; signal transmission; signaling process; two-component signal transduction system (phosphorelay)